Organism: Thermoanaerobacter pseudethanolicus (strain ATCC 33223 / 39E) (Clostridium thermohydrosulfuricum)

Sub-pathway: 7,8-dihydroneopterin triphosphate from GTP
Step 1 of 1: GTP cyclohydrolase 1, gene folE (Teth39_0319), UniProt B0KCE5, EC 3.5.4.16
  GTP + H2O = 7,8-dihydroneopterin 3'-triphosphate + formate + H(+) [RHEA:17473]
  Evidence for the pathway: by sequence model

Pathway: 7,8-dihydroneopterin triphosphate biosynthesis (cofactor biosynthesis) in Thermoanaerobacter pseudethanolicus (strain ATCC 33223 / 39E) (Clostridium thermohydrosulfuricum).
